Pathway: L-arabinan degradation
Organism: Streptomyces lividans

Class: Glycan metabolism

Member: Intracellular exo-alpha-(1->5)-L-arabinofuranosidase, gene abfA, UniProt P53627, EC 3.2.1.55
  Hydrolysis of terminal non-reducing alpha-L-arabinofuranoside residues in alpha-L-arabinosides. PMID:8092996
  Location: Cytoplasm
  Function: Involved in the degradation of arabinan and is a key enzyme in the complete degradation of the plant cell wall. Catalyzes the cleavage of terminal alpha-(1->5)-arabinofuranosyl bonds in different hemicellulosic homopolysaccharides (arabino-oligoxylosides, branched and debranched arabinans). It acts rapidly on the short-chain arabino-oligoxylosides from digestion of xylan with xylanases. It hydrolyzes slowly arabinan and arabinoxylan from wheat and rye flour.
